Organism: Rhizobium rhizogenes (strain K84 / ATCC BAA-868) (Agrobacterium radiobacter)

Sub-pathway: 2,5-dioxopentanoate from D-glucarate
Step 2 of 2: Probable 5-dehydro-4-deoxyglucarate dehydratase, gene Arad_9704, UniProt B9JLF7, EC 4.2.1.41
  5-dehydro-4-deoxy-D-glucarate + H(+) = 2,5-dioxopentanoate + CO2 + H2O [RHEA:24608]
  Evidence for the pathway: by sequence model

Pathway: D-glucarate degradation (carbohydrate acid metabolism) in Rhizobium rhizogenes (strain K84 / ATCC BAA-868) (Agrobacterium radiobacter).
